a (9Z,12Z)-octadecadienoyl-containing triacyl-sn-glycerol (cpd38579) in ModelSEED biochemistry

formula C6H5O6R3, charge 0; SMILES *C(=O)OCC(COC(*)=O)OC(*)=O

ChEBI 144774

Consumed in:
- a (9Z,12Z)-octadecadienoyl-containing triacyl-sn-glycerol + an N-(omega-hydroxy-ultra-long chain fatty acyl)-sphingoid base <=> Diacylglycerides + an N-[omega-(9Z,12Z-octadecadienoyloxy)-O-ultra-long chain fatty acyl]-sphingoid base (rxn55072)
- a (9Z,12Z)-octadecadienoyl-containing triacyl-sn-glycerol + N-(28-hydroxyoctacosanoyl)-sphing-4-enine <=> Diacylglycerides + N-(28-(9Z,12Z-octadecadienoyloxy)-octacosanoyl)-sphing-4-enine (rxn55914)
- a (9Z,12Z)-octadecadienoyl-containing triacyl-sn-glycerol + N-(32-hydroxydotriacontanoyl)-sphing-4-enine <=> Diacylglycerides + N-(32-(9Z,12Z-octadecadienoyloxy)-dotricontanoyl)-sphing-4-enine (rxn55915)
- a (9Z,12Z)-octadecadienoyl-containing triacyl-sn-glycerol + N-(32-hydroxydotriacontenoyl)-sphing-4-enine <=> Diacylglycerides + an N-(32-(9Z,12Z-octadecadienoyloxy)-dotriacontenoyl)-sphing-4-enine (rxn55919)
- a (9Z,12Z)-octadecadienoyl-containing triacyl-sn-glycerol + an N-(34-hydroxytetratriacontenoyl)-sphing-4-enine <=> Diacylglycerides + an N-(34-(9Z,12Z-octadecadienoyloxy)-tetratriacontenoyl)-sphing-4-enine (rxn55920)
- a (9Z,12Z)-octadecadienoyl-containing triacyl-sn-glycerol + an N-(34-hydroxytetratriacontadienoyl)-sphing-4-enine <=> Diacylglycerides + an N-(34-(9Z,12Z-octadecadienoyloxy)-tetratriacontadienoyl)-sphing-4-enine (rxn55921)
- a (9Z,12Z)-octadecadienoyl-containing triacyl-sn-glycerol + an N-(36-hydroxyhexatriacontenoyl)-sphing-4-enine <=> Diacylglycerides + an N-(36-(9Z,12Z-octadecadienoyloxy)-hexatriacontenoyl)-sphing-4-enine (rxn55922)
- a (9Z,12Z)-octadecadienoyl-containing triacyl-sn-glycerol + an N-(36-hydroxyhexatriacontadienoyl)-sphing-4-enine <=> Diacylglycerides + an N-(36-(9Z,12Z-octadecadienoyloxy)-hexatriacontadienoyl)-sphing-4-enine (rxn55923)
- a (9Z,12Z)-octadecadienoyl-containing triacyl-sn-glycerol + an N-(38-hydroxyoctatriacontenoyl)-sphing-4-enine <=> Diacylglycerides + an N-(38-(9Z,12Z-octadecadienoyloxy)-octatriacontenoyl)-sphing-4-enine (rxn55924)
- a (9Z,12Z)-octadecadienoyl-containing triacyl-sn-glycerol + an N-(omega-hydroxy-ultra-long chain fatty acyl)-sphing-4-enine <=> Diacylglycerides + an N-(omega-(9Z,12Z-octadecadienoyloxy)-ultra-long chain fatty acyl)-sphing-4-enine (rxn55925)
- N-(30-hydroxytriacontanoyl)-sphing-4-enine + a (9Z,12Z)-octadecadienoyl-containing triacyl-sn-glycerol <=> N-(30-(9Z,12Z-octadecadienoyloxy)-tricontanoyl)-sphing-4-enine + Diacylglycerides (rxn55926)